GW 7604
Homo sapiens, Comparative Toxicogenomics Database, MeSH C401858

GW 7604 results in increased expression of mRNA:
- AIMP1, CASP4, CCL5, CCNB1, CDKN1A, CLK1, CNBP, CSF1, DYNLL1, EPHA1, F2R, GABPA, ITGB1, JUN, MAP3K11, PAX5, RAB2A, SOD1, TAF9, TFRC, TOP2A, TUBA1B, ZFX (PMID 12154049)

GW 7604 analog binds to protein:
- ESR1 (PMID 17033922)

GW 7604 binds to protein:
- ESR1 (PMID 17033922)

GW 7604 results in decreased expression of protein:
- ESR1 (PMID 17033922)

Interactions in context:
- GW 7604 analog binds to and results in decreased activity of ESR1 protein (PMID 17033922)
- GW 7604 analog inhibits the reaction [Estradiol results in increased activity of ESR1 protein] (PMID 17033922)
- GW 7604 binds to and results in decreased activity of ESR1 protein (PMID 17033922)
- GW 7604 inhibits the reaction [Estradiol results in increased activity of ESR1 protein] (PMID 17033922)
